Slc25a20 (MGI:MGI:1928738)
Organism: Mus musculus
Type: Gene Ontology causal activity model

Other statements:
- Slc25a20 (located in mitochondrial inner membrane) [PMID 12865426]
- Slc25a20 (located in mitochondrion) [PMID 18614015]